Elapid Venoms
organism not stated, Comparative Toxicogenomics Database, MeSH D004546

Elapid Venoms results in increased cleavage of protein:
- GP1BA (PMID 11333182)
